One subsystem of OptFlux repository model iCAC490, a genome-scale metabolic model of Clostridium acetobutylicum ATCC 824: 1 reaction and 1 gene.

1. L-glutamate:NAD+ oxidoreductase (transaminating), EC 1.4.1.14
   NADH + 2-Oxoglutarate + L-Glutamine → NAD+ + 2 L-Glutamate  (cytoplasm)
   Genes: Unassigned

Subsystem: alanine, aspartate and glutamate metabolism|nitrogen metabolism